UBA3 (SGD:S000006270)
Organism: Saccharomyces cerevisiae S288C
Type: Gene Ontology causal activity model

Annotated activities:
- UBA3 has NEDD8 activating enzyme activity [direct assay: PMID 9545234]
- UBA3 acts in protein neddylation [direct assay: PMID 9545234]
- UBA3 has zinc ion binding [automatically integrated combinatorial: PMID 30358795]
Other statements:
- UBA3 (located in cytoplasm) [high throughput direct assay: PMID 14562095]